Operon: dcuC
Organism: Escherichia coli K-12 MG1655
Source: RegulonDB 14.5
Location: 654583-655968, reverse strand
Promoter sequences: the transcription start is the capital letter

Genes in order:
1. dcuC (b0621): anaerobic C4-dicarboxylate transporter DcuC

Transcription units:
- dcuC, from promoter dcuCp, start -115 from dcuC, sequence ccaaccgctaaatatgcgttttgttatctatgtataaaaacagcaacttcaatgtcttaaTggcagtttttcttgatttta; activated by ArcA-phosphorylated, FNR. Unrated evidence.
